# Mitochondrial isocitrate dehydrogenase complex (NAD+)
Organism: Drosophila melanogaster
Complex Portal accession: CPX-25751

Tricarboxylic acid cycle enzyme which catalyzes the conversion of threo-Ds-isocitrate to alpha-ketoglutarate and carbon dioxide, important for regulatory control of mitochondrial energy metabolism. Allosterically regulated, activated by citrate and ADP, inhibited by ATP. There are two binding sites per tetramer for each of its ligands: isocitrate, Mn2+, NAD, ADP, NADH, and NADPH. During the oxidative decarboxylation, NAD reacts with Mn2+-isocitrate. The active sites are shared between the Mn2+-binding alpha and gamma subunits and between the NAD-binding alpha and beta subunits. The allosteric activator ADP has been found to be associated with only the beta and gamma subunits.

Gene Ontology: NAD binding (GO:0051287); tricarboxylic acid cycle (GO:0006099); mitochondrion (GO:0005739); isocitrate dehydrogenase (NAD+) activity (GO:0004449); isocitrate dehydrogenase complex (NAD+) (GO:0045242)

Components:
1. divalent metal cation (CHEBI:60240), 2 copies
2. Idh3g (UniProt Q8MT18)
3. Idh3b (UniProt Q9VD58)
4. Idh3a (Probable isocitrate dehydrogenase [NAD] subunit alpha, mitochondrial, UniProt Q9VWH4), 1 copy

EC: 1.1.1.41
Rhea reactions: RHEA:23632
Evidence: biological system reconstruction evidence based on inference from background scientific knowledge used in manual assertion (ECO:0005547)
References: PMID 28104670